IL36G: pathway-derived functional interactions
Reactome functional interaction network. Organism: Homo sapiens.

IL36G is acted on by [expression control] TCF12.
IL36G is functionally linked, without direction, to [same complex, shared input] IL1RAP.
IL36G is inhibited by (-) [inhibition, same complex, shared input] IL1RL2.
IL36G is inhibited by (-) [inhibition] IL1F10, IL36RN.